Hydrazine (cpd03177) in ModelSEED biochemistry

formula H4N2, charge 0, mass 33.0; SMILES NN; InChIKey OAKJQQAXSVQMHS-UHFFFAOYSA-N

Synonyms: H2NNH2; Hydrazin; N2H4; diamine; diazane; nitrogen hydride

KEGG C05361; MetaCyc HYDRAZINE; ChEBI 15571

Formed in:
- 2 H+ + 2 e- + Diimine <=> Hydrazine (rxn06783, EC 1.18.6.1)
- NH3 + 2 H+ + NO + 3 e- <=> H2O + Hydrazine (rxn16640)
- NH3 + NO + Donor-H2 <=> H2O + Hydrazine + Acceptor (rxn21460)
- 4 H+ + N2 + 4 e- <=> Hydrazine (rxn42769)
Consumed in:
- H2O + H+ + Hydrazine => NH3 + Hydroxylamine (rxn04959, EC 1.7.99.8, 3.-.-.-)
- 2 H+ + Hydrazine + 2 e- <=> NH3 (rxn05780, EC 1.18.6.1)
- Hydrazine + A <=> N2 + AH2 (rxn07198, EC 1.7.99.8)
- H+ + Hydrazine + Isonicotinic acid => H2O + Isoniazid (rxn11779)
- 4 H+ + Hydrazine + 2 e- <=> 2 NH3 (rxn11949, EC 1.18.6.1)
- Hydrazine + 2 Acceptor <=> N2 + 2 Donor-H2 (rxn17267, EC 1.7.99.8)
- H2O + Hydrazine + 3 Cytochromes-C-Oxidized <=> NH3 + 2 H+ + NO + 3 Cytochromes-C-Reduced (rxn40602, EC 1.7.2.7)
- Hydrazine + 4 Cytochromes-C-Oxidized <=> 4 H+ + N2 + 4 Cytochromes-C-Reduced (rxn47318, EC 1.7.2.8)
- Hydrazine + 4 Fe(III)-[cytochrome c] <=> 4 H+ + N2 + 4 Fe(II)-[cytochrome c] (rxn49532)
- H2O + Hydrazine + 3 Fe(III)-[cytochrome c] <=> NH3 + 2 H+ + NO + 3 Fe(II)-[cytochrome c] (rxn52840)